Type: synthetic organic

Targets:
- mGlu1 receptor [GRM1] (allosteric modulator, negative; pIC50 8.6; human; PMID 17929793)
- mGlu1 receptor [Grm1] (allosteric modulator, negative; pKi 9.4; rat; PMID 17929793)

Ligand: compound 23c [PMID: 17929793]